Regulon: LexA regulon
Organism: Erythrobacter litoralis HTCC2594
Source: RegPrecise 3
Regulator type: Transcription factor
Regulation mode: repressor
Size: 12 genes in 10 operons
Method: comparative genomics reconstruction; positions are relative to the first gene's start codon
Biological process: SOS response
Effector: DNA damage
Regulator family: LexA
Regulator locus tag: ELI_06530
Regulog: LexA - Sphingomonadales

Regulated operons:
- yoaA. Site: GTTTACTTTTCGTTC at -37 (score 4.6). Genes: yoaA (ELI_02930): DinG family ATP-dependent helicase YoaA.
- COG3871. Site: GTTCTATTTATGTTC at -118 (score 5). Genes: COG3871 (ELI_05360): General stress protein.
- lexA. Site: GTTCCACATTCGTTC at -74 (score 5.3). Genes: lexA (ELI_06530): SOS-response repressor and protease LexA (EC 3.4.21.88).
- PF04055. Site: GTTCCACATTTGTTC at -27 (score 5.5). Genes: PF04055 (ELI_06955): Radical SAM domain protein.
- recA. Site: GTTCCCCCCTTGTTC at -90 (score 5.2). Genes: recA (ELI_07730): Recombinase A.
- radA-cvpA. Site: GTTCTCTTAATGTTC at -31 (score 5). Genes: radA (ELI_06075): DNA repair protein RadA; cvpA (ELI_06080): Colicin V production protein.
- imuA-ELI_05370. Site: GAACATAAATAGAAC at -32 (score 0.8). Genes: imuA (ELI_05365): Predicted RecA/RadA recombinase; ELI_05370: DNA polymerase-like protein PA0670.
- uvrD. Sites: GTTCCACAAACTTTC at -69 (score 4.5); GTTCCCTAACTGTTC at -24 (score 5.3). Genes: uvrD (ELI_07645): ATP-dependent DNA helicase II.
- PF06319. Site: GTTCGCCCTCTGTTC at -27 (score 4.8). Genes: PF06319 (ELI_12605): Conserved hypothetical protein.
- uvrA. Site: GAACACAACGGGAAC at -24 (score 0.6). Genes: uvrA (ELI_07900): Excinuclease ABC subunit A.
